Pronounced Metabolic Changes in Adaptation to Biofilm Growth by Streptococcus pneumoniae
Pronounced Metabolic Changes in Adaptation to Biofilm Growth by Streptococcus pneumoniae . Raymond N. Allan, et al. PLoS One. 2014;9(9):e107015. PMC4154835, F5

Based on iTRAQ expression data comparing mid-exponential planktonic cultures to day 1 and 7 biofilms. Proteins with potential moonlighting capability highlighted with their putative alternative functions. Pgm - phosphoglucomutase; pgi – glucose-6-phosphate isomerase; pfk–6-phosphofructokinase; fba – fructose biphosphate aldolase; gapA – glyceraldehyde-3-phosphate dehydrogenase; pgk – phosphoglycerate kinase; gpmA – phosphoglyceromutase; eno – enolase; pyk – pyruvate kinase, ldh – lactate dehydrogenase; adh – alcohol dehydrogenase, pfl – formate acetyltransferase.
